Complex: Munc13-1-Rim2-Rab3a complex
Species: Rattus norvegicus
Database: CORUM
Description: The results show that the N-terminal sequence of alpha-RIMs has a modular design that places Rab3A and Munc13-1 into close proximity, but not into competition.
Functions: neurotransmitter transporter activity; neurotransmitter transport; synaptic vesicle transport; synaptic vesicle exocytosis
Purification: molecular sieving
Reference: PMID 16052212

Subunits (3):
- Unc13a (unc-13 homolog A): Protein unc-13 homolog A 
- Rims2 (regulating synaptic membrane exocytosis 2): Regulating synaptic membrane exocytosis protein 2
- Rab3a (RAB3A, member RAS oncogene family): Ras-related protein Rab-3A
